Sema6d
Organism: Mus musculus
Protein name: Semaphorin-6D

Receptors in cell-cell communication lists:
Plxna1 (Plexin-A1): listed by Baccin 2020, Cain 2020, CellChatDB v2, CellTalkDB, ConnectomeDB2025, NicheNet v1, OmniPath ligrecextra, Skelly 2018; SEMA6 signalling; cell-cell contact; stimulation; membrane ligand; curators' verdict: not expressed; PMID 27533782, 15543137, 28172500, 14977921, 17145500, 22632726
Kdr (Vascular endothelial growth factor receptor 2): listed by Baccin 2020, Cain 2020, CellTalkDB, NicheNet v1, OmniPath ligrecextra, Skelly 2018; stimulation; membrane ligand; curators' verdict: irrelevant; PMID 14977921
Trem2 (Triggering receptor expressed on myeloid cells 2): listed by Baccin 2020, Cain 2020, CellTalkDB, OmniPath ligrecextra, Skelly 2018; membrane ligand; curators' verdict: irrelevant; PMID 16715077
Tyrobp (TYRO protein tyrosine kinase-binding protein): listed by Baccin 2020, Cain 2020, CellTalkDB, OmniPath ligrecextra, Skelly 2018; membrane ligand; curators' verdict: irrelevant; PMID 16715077
Plxna4 (Plexin-A4): listed by CellTalkDB, ConnectomeDB2025, NicheNet v1; inferred from the human pair; predicted; PMID 29777213, 14977921
Nrcam (Neuronal cell adhesion molecule): listed by CellTalkDB, ConnectomeDB2025; PMID 22632726
Plxna1+Trem2+Tyrobp: listed by CellChatDB v2, LIANA mouse consensus; SEMA6 signalling; cell-cell contact; PMID 22325954
Kdr+Plxna1: listed by LIANA mouse consensus
Plxna1+Kdr: listed by CellChatDB v2; SEMA6 signalling; cell-cell contact; PMID 22325954
Plxna2 (Plexin-A2): listed by NicheNet v1; predicted
Plxna3 (Plexin-A3): listed by NicheNet v1; predicted